Curated chemical-gene interactions, Comparative Toxicogenomics Database
Organism: organism not stated

Interactions in context:
- CAT protein inhibits the reaction [[XDH protein co-treated with Hypoxanthine] results in increased abundance of the compound] (PMID 16446494)
- HMOX1 protein affects the abundance of the compound (PMID 17401437)
- HMOX1 protein affects the chemical synthesis of the compound (PMID 16365149)
- HMOX1 protein results in increased abundance of the compound (PMID 22492492)
- HMOX1 protein results in increased chemical synthesis of the compound (PMID 11880364, 12783778, 15582353)
- [HMOX1 protein results in increased metabolism of Heme] which results in increased chemical synthesis of the compound (PMID 15803024)
- [HMOX1 results in increased degradation of Heme] which results in increased chemical synthesis of the compound (PMID 14504288)
- NFKBIA protein inhibits the reaction [[HMOX1 protein results in increased chemical synthesis of the compound] which results in decreased susceptibility to TNF protein] (PMID 11880364)
- [XDH protein co-treated with Hypoxanthine] results in increased abundance of the compound (PMID 16446494)

Compound: Carbon Monoxide (MeSH D002248)
